Reaction: adenosine 3',5'-bisphosphate (MNXM1103458) + H(+) (MNXM1) + a [heparan-sulfate]-2-O-sulfo-beta-D-glucuronate (MNXM741645) = 3'-phosphoadenylyl sulfate (MNXM1104555) + a [heparan-sulfate]-beta-D-glucuronate (MNXM741636)
Mass and charge balanced.
Compounds:
- adenosine 3',5'-bisphosphate (MNXM1103458; chebi:58343), C10H11N5O10P2, charge -4, SMILES NC1=NC=NC2=C1N=CN2[C@@H]1O[C@H](COP(=O)([O-])[O-])[C@@H](OP(=O)([O-])[O-])[C@H]1O
- H(+) (MNXM1; mnx:PROTON), H, charge 1, SMILES [H+]
- a [heparan-sulfate]-2-O-sulfo-beta-D-glucuronate (MNXM741645; metacycM:Heparan-sulfate-GlcA2S), C12H16NO17S2*2, charge -3, SMILES [*]O[C@@H]1O[C@H](C(=O)[O-])[C@@H](O[C@H]2O[C@H](CO)[C@@H](O[*])[C@H](O)[C@H]2NS(=O)(=O)[O-])[C@H](O)[C@H]1OS(=O)(=O)[O-]
- 3'-phosphoadenylyl sulfate (MNXM1104555; chebi:58339), C10H11N5O13P2S, charge -4, SMILES NC1=NC=NC2=C1N=CN2[C@@H]1O[C@H](COP(=O)([O-])OS(=O)(=O)[O-])[C@@H](OP(=O)([O-])[O-])[C@H]1O
- a [heparan-sulfate]-beta-D-glucuronate (MNXM741636; metacycM:Heparan-sulfate-D-glucuronate), C12H17NO14S*2, charge -2, SMILES [*]O[C@@H]1O[C@H](C(=O)[O-])[C@@H](O[C@H]2O[C@H](CO)[C@@H](O[*])[C@H](O)[C@H]2NS(=O)(=O)[O-])[C@H](O)[C@H]1O

The same reaction in each source database:
- MetaCyc: 3'-phosphoadenylyl-sulfate + a [heparan-sulfate]-beta-D-glucuronate => adenosine 3',5'-bisphosphate + a [heparan-sulfate]-2-O-sulfo-beta-D-glucuronate + H+

Names: [heparan sulfate]-uronosyl-2-O-sulfotransferase
EC numbers: 2.8.2
Source identifiers: MetaCyc RXN-11559
MetaNetX MNXR117011
